An enzyme

## Reaction
* ATP + myo-inositol = ADP + 1D-myo-inositol 3-phosphate

## Reactions in KEGG
* ATP + myo-Inositol <=> ADP + 1D-myo-Inositol 3-phosphate (R07279)

## Substrates
* ATP; myo-inositol

## Products
* ADP; 1D-myo-inositol 3-phosphate

## Pathways
* Inositol phosphate metabolism (map00562)
* Metabolic pathways (map01100)
* Biosynthesis of secondary metabolites (map01110)

The enzyme described above: inositol 3-kinase
EC 2.7.1.64
Class: Transferases > Transferring phosphorus-containing groups > Phosphotransferases with an alcohol group as acceptor
Systematic name: ATP:myo-inositol 1-phosphotransferase
Also called: inositol-1-kinase (phosphorylating); myoinositol kinase; myo-inositol 1-kinase

## Orthologs
* 1D-myo-inositol 3-kinase (MIK, K19517): Arabidopsis Mik

## History
* EC 2.7.1.64 created 1972, modified 2001

## References
* English PD et al. Myoinositol kinase: partial purification and identification of product. Science 151:198-9 (1966) PMID:5907906
* Loewus MW et al. Enantiomeric Form of myo-Inositol-1-Phosphate Produced by myo-Inositol-1-Phosphate Synthase and myo-Inositol Kinase in Higher Plants. Plant Physiol 70:1661-1663 (1982) PMID:16662739
* Stephens LR et al. A myo-inositol D-3 hydroxykinase activity in Dictyostelium. Biochem J 272:201-10 (1990) PMID:2176081
